Peptidyl-diphthamide biosynthesis in Aspergillus oryzae (strain ATCC 42149 / RIB 40) (Yellow koji mold)

Class: Protein modification

Member: NADH-cytochrome b5 reductase 1, gene cbr1, UniProt Q2UFN3, EC 1.6.2.2
  2 Fe(III)-[cytochrome b5] + NADH = 2 Fe(II)-[cytochrome b5] + NAD(+) + H(+) [RHEA:46680]
  2 Fe(3+)-[Dph3] + NADH => 2 Fe(2+)-[Dph3] + NAD(+) + H(+) [RHEA:71231]
  Cofactors: FAD
  Location: Mitochondrion outer membrane; Single-pass membrane protein
  Function: NADH-dependent reductase for dph3 and cytochrome b5. Required for the first step of diphthamide biosynthesis, a post-translational modification of histidine which occurs in elongation factor 2. Dph1 and dph2 transfer a 3-amino-3-carboxypropyl (ACP) group from S-adenosyl-L-methionine (SAM) to a histidine residue, the reaction is assisted by a reduction system comprising dph3 and a NADH-dependent reductase, predominantly cbr1. By reducing dph3, also involved in the formation of the tRNA wobble base modification mcm5s 2U (5-methoxycarbonylmethyl-2-thiouridine), mediated by the elongator complex. The cytochrome b5/NADH cytochrome b5 reductase electron transfer system supports the catalytic activity of several sterol biosynthetic enzymes.
  Evidence for the pathway: by similarity
